CHIA (chitinase, acidic)
Signalling relations curated in SPIKE. Organism: Homo sapiens.

- Upstream: STAT6 activates (+) CHIA by transcription regulation [Murray 2007, PMID 17312100]